Relations of Homo sapiens parathion in HumanCyc, through Pathway Commons
The pairs below are inferred automatically from reactions and complexes. Any citations are for those, not for the pair itself.

parathion is used to produce 4-nitrophenolate; O,O-diethyl thiophosphate.